Causal activity model. Organism: Saccharomyces cerevisiae S288C.

1. DNA translocase activity, enabled by RTT102 [PMID 17188033]
   output: CPX-1150 [PMID 17188033]; CPX-1888 [PMID 17188033]; CPX-1889 [PMID 17188033]
   part of: chromatin remodeling [PMID 17188033]

Gene products: CPX-1150, CPX-1888, CPX-1889, RTT102

Model: enabled by RTT102 Scer